A lipid-related gene of Saccharomyces cerevisiae S288c (LIPID MAPS Proteome Database).

Function: Involved in endocytosis and clathrin cage assembly. {ECO:0000269 PubMed:14704157, ECO:0000269 PubMed:9531549}.
Similarity: Belongs to the AP180 family. {ECO:0000305}.
Similarity: Contains 1 ENTH (epsin N-terminal homology) domain. {ECO:0000255 PROSITE-ProRule:PRU00243}.
Subcellular Location: Bud {ECO:0000269 PubMed:14562095}. Bud neck {ECO:0000269 PubMed:14562095}. Cell membrane {ECO:0000269 PubMed:14562095}; Peripheral membrane protein {ECO:0000269 PubMed:14562095}; Cytoplasmic side {ECO:0000269 PubMed:14562095}. Cytoplasm {ECO:0000269 PubMed:14562095}.
Subunit: Interacts with PAN1 and the clathrin heavy and light chains CHC1 and CLC1. {ECO:0000269 PubMed:9531549}.
GO function: 1-phosphatidylinositol binding (IEA); clathrin binding (TAS)
GO process: clathrin coat assembly (IEA); endocytosis (IPI)
GO component: actin cortical patch (TAS); clathrin coat (IEA); plasma membrane (IEA)
Domains: AP180 N-terminal homology (ANTH) domain; ENTH_VHS; Epsin-like_N; Phosphoinositide-binding clathrin adaptor, domain 2

This is YAP1802, Yap1802p (Saccharomyces cerevisiae S288c).